vernolate biosynthesis II

Organism: Arabidopsis thaliana
Source: AraCyc PMN 17

Reaction steps:
1. 1-palmitoyl-2-linoleoyl-phosphatidylcholine + a reduced [NADPH-hemoprotein reductase] + dioxygen => 1-palmitoyl-2-vernoloyl-phosphatidylcholine + an oxidized [NADPH-hemoprotein reductase] + H2O (EC 1.14.14; RXN-11671)
   enzyme: fatty acid in-chain hydroxylase, encoded by CYP77A6 (AT3G10570); evidence: PMID 19959665. Note: CYP77A6 is an in-chain fatty acid hydroxylase involved in cutin biosynthesis. No cuticle could be observed in flower petals of the CYP77A6 mutant plants. The mutants had a complete reduction of 10,16-dihydroxypalmitate, concomitant with an increase of 16- hydroxypalmitate [PMID 19959665]. Microsome fractions of yeast cells expressing CYP77A6 was shown to metabolize 16-hydroxypalmitate to form dihydroxypalmitates [PMID 19959665].
   enzyme: enzyme, encoded by AT5G04630, AT1G64900, AT3G03470, AT3G10560, AT1G11600, AT5G61320
   enzyme: epoxide hydrolase, encoded by AT5G04660; evidence: PMID 19120447. Note: An epoxide hydrolase activity was detected in microsomes isolated from Arabidopsis seedlings. The activity was also found in the cytosol fraction. The epoxide hydrolase was able to convert epoxides generated by CYP77A4 to their corresponding diols [PMID 19120447]. The catalytic activity of CYP77A4 was demonstrated by incubating radiolabeled free fatty acids with microsomes from yeast expressing CYP77A4. CYP77A4 catalyzed epoxidation of oleate, linoleate and linolenate, but not saturated stearate. In addition, CYP77A4 also had fatty acid in-chain hydroxylase activity towards laureate and oleate. The enzyme activities were NADPH-dependent [PMID 19120447]. It is noteworthy that CYP77A4 differs from CYP726A1, an enzyme identified in E. lagaseae. CYP726A1 was able to epoxidize linoleate incorporated into phosphatidylcholine, whereas CYP77A4 metabolizes free fatty acids.

Genes (8): CYP77A6, CYP77A9, CYP89A2, CYP77A4, CYP89A9, UNE9, CYP77B1, CYP89A3

Identifier: PWY-7634
Pathway class: Vernolate Biosynthesis
Linked pathways: a [glycerolipid]-linoleate -> linoleate biosynthesis I (plants)
References: PMID 9572738, 8489257, 8267615, 11842164

Summary:
Supporting evidence for this pathway in Arabidopsis thaliana col: Enzyme(s) that catalyzes one or more of the key reactions in this pathway were predicted in Arabidopsis thaliana col. Summary from MetaCyc: General Background Vernolate (vernolic acid) is an unusual fatty acid with an 18-carbon chain that contains a cis double bond at position 9 and an epoxy group at positions 12-13. This unusual fatty acid is found in high concentration (from 60 up to 75%) in seed oils of several Asteraceae genera, including Stokesia, Vernonia, and Crepis [PMID 7033990], as well as certain Euphorbiaceae species such as Euphorbia lagascae and Bernardia pulchella. Small amount of vernolate and related epoxy fatty acids are also found in Avena sativa (white oat) [PMID 18707115]. Epoxy fatty acids are valuable products and are widely used as plastisizers. The ability of the epoxy group to crosslink makes vernolate-containing oils useful in adhesives and coating materials such as paint. It can also be used as a precursor of monomeric components of nylon-11 and nylon-12. Several types of enzymes have been reported to catalyze the synthesis of vernolate from linoleate. In Crepis palaestina a fatty acid desaturase-like enzyme is responsible for the epoxidation (see vernolate biosynthesis I) [PMID 9572738]. In the plant Euphorbia lagascae two different enzymes have been described - a peroxygenase that can epoxidize free linoleate to generate vernolate [PMID 8267615, 21784965] (see vernolate biosynthesis III), and a cytochrome P450 enzyme (this pathway). About This Pathway The cytochrome P450 has been reported to act on linoleate bound to phosphatidylcholine [PMID 8489257] as well as on free linoleate [PMID 8267615]. A cDNA encoding the enzyme, CYP726A1, was isolated from Euphorbia lagascae and heterologously expressed in yeast, confirming its proposed activity [PMID 11842164]. Its epoxygenase activity was demonstrated in an in vitro enzyme assay with the labeled substrate sn-1-palmitoyl-sn-2-[1[14C]linoleoyl-phosphatidylcholine. The epoxygenase activity was also demonstrated in an in vivo assay of the transgenic yeast cells when the growth medium was supplied with either linoleate or α-linolenate [PMID 11842164].
